HTR1E
Organism: Homo sapiens
Identifier: P28566
Protein name: 5-hydroxytryptamine receptor 1E

Regulation collected from pathway and interaction resources:
1. TPH1 (Tryptophan 5-hydroxylase 1) activates HTR1E [CellTalkDB, Fantom5, HPMR, Wang, iTALK; PMID 32196115, 10953292]
2. SLC18A1+TPH1 complex acts on HTR1E [CellChatDB, CellPhoneDB; PMID 23328530]
3. SLC18A1+TPH2 complex acts on HTR1E [CellChatDB, CellPhoneDB; PMID 23328530]
4. SLC18A2+TPH1 complex acts on HTR1E [CellChatDB, CellPhoneDB; PMID 23328530]
5. SLC18A2+TPH2 complex acts on HTR1E [CellChatDB, CellPhoneDB; PMID 23328530]
6. SLC6A4+TPH1 complex acts on HTR1E [CellChatDB, CellPhoneDB; PMID 23328530]
7. SLC6A4+TPH2 complex acts on HTR1E [CellChatDB, CellPhoneDB; PMID 23328530]
8. Signalling regulators without a cited paper, each acts on HTR1E: DDC [CellChatDB, CellPhoneDB]
9. 5202 acts on HTR1E [Guide2Pharma; PMID 14744596, 15110837, 1608964, 8380639]
10. 1150 acts on HTR1E [Guide2Pharma; PMID 14744596, 15110837, 8380639]

Intercellular roles and location: cell surface, extracellular, plasma membrane, plasma membrane transmembrane, receptor, transmembrane